Pathway: L-asparagine biosynthesis
Organism: Aeromonas salmonicida (strain A449)

Class: Amino-acid biosynthesis

Sub-pathway: L-asparagine from L-aspartate (ammonia route)
Step 1 of 1: Aspartate--ammonia ligase, gene asnA (ASA_0247), UniProt A4SHR6, EC 6.3.1.1
  L-aspartate + NH4(+) + ATP = L-asparagine + AMP + diphosphate + H(+) [RHEA:11372]
  Location: Cytoplasm
  Evidence for the pathway: by sequence model
